Equation: a hydroperoxide + [thioredoxin]-dithiol = an alcohol + [thioredoxin]-disulfide + H2O
Participants:
- a hydroperoxide [peroxol]: CHEBI:35924; formula HO2R, charge 0; SMILES *OO
- [thioredoxin]-dithiol: GENERIC:10698; reactive part L-cysteine residue (CHEBI:29950, position n); reactive part L-cysteine residue (CHEBI:29950, position n+3)
- an alcohol [alcohol]: CHEBI:30879; formula HOR, charge 0; SMILES *O
- [thioredoxin]-disulfide: GENERIC:10700; reactive part L-cystine residue (CHEBI:50058, position n/n+3)
- H2O [water]: CHEBI:15377; formula H2O, charge 0; SMILES O
Reaction SMILES (left to right): *OO.*N[C@@H](CS)C(*)=O.*N[C@@H](CS)C(*)=O>>*O.*N[C@@H](CSSC[C@H](N*)C(*)=O)C(*)=O.[H]O[H]
Status: approved, chemically balanced.
Specific form of: a hydroperoxide + [protein]-dithiol = [protein]-disulfide + an alcohol + H2O (RHEA:10008)
General form of 4 reaction(s):
- [thioredoxin]-dithiol + H2O2 = [thioredoxin]-disulfide + 2 H2O (RHEA:63528)
- tert-butyl hydroperoxide + [thioredoxin]-dithiol = tert-butanol + [thioredoxin]-disulfide + H2O (RHEA:63840)
- cumene hydroperoxide + [thioredoxin]-dithiol = 2-phenylpropan-2-ol + [thioredoxin]-disulfide + H2O (RHEA:63844)
- a hydroperoxy-1,2-diacyl-glycero-3-phosphocholine + [thioredoxin]-dithiol = a hydroxy-1,2-diacyl-glycero-3-phosphocholine + [thioredoxin]-disulfide + H2O (RHEA:87519)

Enzymes curated in Swiss-Prot (218 proteins, 145 organisms):
- Aeropyrum pernix (strain ATCC 700893 / DSM 11879 / JCM 9820 / NBRC 100138 / K1): APE_2278 (Q9Y9L0; experimental; PMID:12707274)
- Arabidopsis thaliana (Mouse-ear cress): PER1 (O04005; by similarity); BAS1 (Q96291; experimental; PMID:12084836); At5g06290 (Q9C5R8; by similarity); PRXQ (Q9LU86; experimental; PMID:21798375)
- Aspergillus fumigatus (strain ATCC MYA-4609 / CBS 101355 / FGSC A1100 / Af293) (Neosartorya fumigata): aspf3 (O43099; experimental; PMID:27624005)
- Aspergillus nidulans (strain FGSC A4 / ATCC 38163 / CBS 112.46 / NRRL 194 / M139) (Emericella nidulans): prxA (Q5ASN8; experimental; PMID:17631497)
- Caenorhabditis elegans: prdx-2 (A0A0K3AUJ9; experimental; PMID:15099742); prdx-3 (Q21824; by similarity)
- Chlamydomonas reinhardtii (Chlamydomonas smithii): GPX5 (O22448; physiological direction left-to-right; experimental; PMID:19690965)
- Drosophila melanogaster (Fruit fly): Prx2 (Q9V3P0; experimental; PMID:11677042); Prx3 (Q9VEJ0; experimental; PMID:11677042); Gtpx (Q9VZQ8; physiological direction left-to-right; experimental; PMID:17098255)
- Escherichia coli (strain K12): btuE (P06610; experimental; PMID:20621065); tpx (P0A862; experimental; PMID:12514184); bcp (P0AE52; experimental; PMID:10644761, PMID:21910476)
- Haemophilus influenzae (strain ATCC 51907 / DSM 11121 / KW20 / Rd): bcp (P44411; by similarity); tpx (Q57549; experimental; PMID:9141476)
- Helicobacter pylori (strain ATCC 700392 / 26695) (Campylobacter pylori): tpx (O25151; experimental; PMID:9141476); bcp (P55979; by similarity)
- Homo sapiens (Human): GPX5 (O75715; physiological direction left-to-right; by similarity); PRDX5 (P30044; experimental; PMID:10751410); PRDX3 (P30048; experimental; PMID:17707404, PMID:19462976); PRDX2 (P32119; experimental; PMID:8554614, PMID:9497357); PRDX1 (Q06830; experimental; PMID:11986303, PMID:9497357); PRDX4 (Q13162; experimental; PMID:21916849, PMID:9388242)
- Mus musculus (Mouse): Prdx4 (O08807; by similarity); Prdx3 (P20108; experimental; PMID:9497357); Gpx5 (P21765; physiological direction left-to-right; by similarity); Prdx1 (P35700; by similarity); Prdx5 (P99029; experimental; PMID:10679306); Prdx2 (Q61171; by similarity)
- Mycobacterium tuberculosis (strain ATCC 25618 / H37Rv): tpx (P9WG35; experimental; PMID:14871480); bcpB (P9WID9; by similarity); bcp (P9WIE1; by similarity)
- Peptoclostridium acidaminophilum (Eubacterium acidaminophilum): prxU (Q9L3Q5; experimental; PMID:11501765)
- Plasmodium falciparum (isolate 3D7): Trx-Px2 (Q8I5Q6; experimental; PMID:16879648); TPx(Gl) (Q8I5T2; physiological direction left-to-right; experimental; PMID:11087748); Trx-Px1 (Q8IL80; experimental; PMID:11231293, PMID:11463468)
- Pyrococcus horikoshii (strain ATCC 700860 / DSM 12428 / JCM 9974 / NBRC 100139 / OT-3): ahpC (O58966; experimental; PMID:12944367, PMID:15625325)
- Saccharomyces cerevisiae (strain ATCC 204508 / S288c) (Baker's yeast): TSA1 (P34760; experimental; PMID:9888818); GPX1 (P36014; experimental; PMID:20572871, PMID:22659048); AHP1 (P38013; experimental; PMID:10391912, PMID:9888818); GPX2 (P38143; experimental; PMID:16251189); DOT5 (P40553; experimental; PMID:10681558, PMID:12730197); HYR1 (P40581; experimental; PMID:12437921, PMID:18767166); TSA2 (Q04120; experimental; PMID:15210711)
- Schizosaccharomyces pombe (strain 972 / ATCC 24843) (Fission yeast): gpx1 (O59858; experimental; PMID:18162174); tpx1 (O74887; experimental; PMID:20356456); bcp1 (O94561; by similarity)
- Sedum lineare (Needle stonecrop): PRXQ (Q9MB35; experimental; PMID:10998352)
- Streptococcus pneumoniae: tpx (P42365; experimental; PMID:9141476)
- Xanthomonas campestris pv. campestris (strain ATCC 33913 / DSM 3586 / NCPPB 528 / LMG 568 / P 25): bcp (Q8P9V9; experimental; PMID:19477183, PMID:27594682)
- Aquifex aeolicus (strain VF5): tpx (O66780; by sequence model); aq_858 (O67024; by sequence model)
- Archaeoglobus fulgidus (strain ATCC 49558 / DSM 4304 / JCM 9628 / NBRC 100126 / VC-16): AF_0270 (O29969; by sequence model)
- Ascaris suum (Pig roundworm) (Ascaris lumbricoides): (Q9NL98; by similarity)
- Bacillus subtilis (strain 168): tpx (P80864; by sequence model); ygaF (Q796Y8; by similarity)
- Bos taurus (Bovine): PRDX3 (P35705; by similarity); PRDX1 (Q5E947; by similarity); PRDX5 (Q9BGI1; by similarity); PRDX4 (Q9BGI2; by similarity); PRDX2 (Q9BGI3; by similarity)
- Bromus secalinus (Rye brome): (P52571; by similarity)
- Brugia malayi (Filarial nematode worm): TSA1 (P48822; by similarity); tsa-2 (Q17172; by similarity)
- Buchnera aphidicola subsp. Schizaphis graminum (strain Sg): bcp (Q9ZHF0; by similarity)
- Caldanaerobacter subterraneus subsp. tengcongensis (strain DSM 15242 / JCM 11007 / NBRC 100824 / MB4) (Thermoanaerobacter tengcongensis): TTE2186 (Q8R844; by sequence model); TTE0270 (Q8RCY5; by sequence model)
- Campylobacter jejuni subsp. jejuni serotype O:2 (strain ATCC 700819 / NCTC 11168): tpx (Q9PPE0; by sequence model)
- Candida albicans (strain SC5314 / ATCC MYA-2876) (Yeast): TSA1B (P0CU34; by similarity); GPX3 (Q59WD3; by similarity); TSA1 (Q9Y7F0; by similarity)
- Candida boidinii (Yeast): PMPA (P14292; by similarity); PMPB (P14293; by similarity)
- Candidozyma auris (Yeast) (Candida auris): TSA1B (A0A5C1DUY5; physiological direction left-to-right; by similarity)
- Canis lupus familiaris (Dog) (Canis familiaris): GPX5 (O46607; physiological direction left-to-right; by similarity)
- Chattonella marina var. antiqua (Red tide flagellate) (Chattonella antiqua): (A0A2Z5VKM8; by similarity)
- Chlorobaculum tepidum (strain ATCC 49652 / DSM 12025 / NBRC 103806 / TLS) (Chlorobium tepidum): CT1747 (Q8KBN8; by sequence model); tpx (Q8KED5; by sequence model)
- Chlorocebus aethiops (Green monkey) (Cercopithecus aethiops): PRDX5 (Q9GLW7; by similarity)
- Clostridium acetobutylicum (strain ATCC 824 / DSM 792 / JCM 1419 / IAM 19013 / LMG 5710 / NBRC 13948 / NRRL B-527 / VKM B-1787 / 2291 / W): tpx (Q97E14; by sequence model)
- Clostridium pasteurianum: tpx (P81361; by similarity)
- Corynebacterium efficiens (strain DSM 44549 / YS-314 / AJ 12310 / JCM 11189 / NBRC 100395): tpx (Q8FQH8; by sequence model)
- Corynebacterium glutamicum (strain ATCC 13032 / DSM 20300 / JCM 1318 / BCRC 11384 / CCUG 27702 / LMG 3730 / NBRC 12168 / NCIMB 10025 / NRRL B-2784 / 534): tpx (Q8NRG3; by sequence model)
- Coxiella burnetii (strain RSA 493 / Nine Mile phase I): bcp (Q83CY8; by similarity)
- Cricetulus griseus (Chinese hamster) (Cricetulus barabensis griseus): PRDX2 (Q8K3U7; by similarity); PRDX1 (Q9JKY1; by similarity)
- Crotalus atrox (Western diamondback rattlesnake): (P0CV91; by similarity)
- Cynops pyrrhogaster (Japanese fire-bellied newt) (Molge pyrrhogaster): (Q90384; by similarity)
- Dictyostelium discoideum (Social amoeba): DDB_G0282517 (Q54SE2; by similarity); prdx4 (Q555L5; by similarity)
- Echinococcus granulosus (Hydatid tapeworm): TPX (Q8T6C4; by similarity)
- Encephalitozoon cuniculi (strain GB-M1) (Microsporidian parasite): ECU03_1190 (Q8SS85; by similarity)
- Entamoeba histolytica (strain ATCC 30459 / HM-1:IMSS / ABRM): (P19476; by similarity)
- Escherichia coli O157:H7: tpx (P0A864; by sequence model); bcp (P0AE54; by similarity)
- Escherichia coli O6:H1 (strain CFT073 / ATCC 700928 / UPEC): tpx (P0A863; by sequence model); bcp (P0AE53; by similarity)
- Fasciola hepatica (Liver fluke): (P91883; by similarity)
- Gallus gallus (Chicken): PRDX1 (P0CB50; by similarity)
- Gekko japonicus (Schlegel's Japanese gecko): PRDX1 (Q6DV14; by similarity)
- Gentiana triflora (Clustered gentian): AFP1 (Q75SY5; by similarity)
- Halalkalibacterium halodurans (strain ATCC BAA-125 / DSM 18197 / FERM 7344 / JCM 9153 / C-125) (Bacillus halodurans): tpx (Q9K813; by sequence model)
- Helicobacter pylori (strain J99 / ATCC 700824) (Campylobacter pylori J99): tpx (Q9ZKE7; by sequence model); bcp (Q9ZMU4; by similarity)
- Hordeum vulgare (Barley): PER1 (P52572; by similarity); BAS1 (Q96468; by similarity)
- Hyperthermus butylicus (strain DSM 5456 / JCM 9403 / PLM1-5): Hbut_0228 (A2BJD9; by sequence model)
- Ignicoccus hospitalis (strain KIN4/I / DSM 18386 / JCM 14125): Igni_0459 (A8A9P0; by sequence model)
- Leptospira interrogans serogroup Icterohaemorrhagiae serovar Lai (strain 56601): tpx (Q8F7T2; by sequence model)
- Leptospira interrogans serogroup Icterohaemorrhagiae serovar copenhageni (strain Fiocruz L1-130): tpx (Q72NR4; by sequence model)
- Listeria innocua serovar 6a (strain ATCC BAA-680 / CLIP 11262): tpx (Q92BC5; by sequence model)
- Listeria monocytogenes serotype 4b (strain F2365): tpx (Q71Z84; by sequence model)
- Listeria monocytogenes serovar 1/2a (strain ATCC BAA-679 / EGD-e): tpx (Q8Y6U8; by sequence model)
- Macaca fascicularis (Crab-eating macaque) (Cynomolgus monkey): GPX5 (P28714; physiological direction left-to-right; by similarity); PRDX2 (Q2PFZ3; by similarity)
- Malassezia furfur (Pityriasis versicolor infection agent) (Pityrosporum furfur): (P56577; by similarity); (P56578; by similarity)
- Medicago truncatula (Barrel medic) (Medicago tribuloides): (Q6E2Z6; by similarity)
- Mesocricetus auratus (Golden hamster): PRDX5 (P86241; by similarity)
- Methanocaldococcus jannaschii (strain ATCC 43067 / DSM 2661 / JAL-1 / JCM 10045 / NBRC 100440) (Methanococcus jannaschii): MJ0736 (Q58146; by sequence model)
- Methanococcus maripaludis (strain C5 / ATCC BAA-1333): MmarC5_0413 (A4FWZ9; by sequence model)
- Methanococcus maripaludis (strain DSM 14266 / JCM 13030 / NBRC 101832 / S2 / LL): MMP1174 (Q6LY19; by sequence model)
- Methanococcus vannielii (strain ATCC 35089 / DSM 1224 / JCM 13029 / OCM 148 / SB): Mevan_0492 (A6UPH7; by sequence model)
- Methanosarcina mazei (strain ATCC BAA-159 / DSM 3647 / Goe1 / Go1 / JCM 11833 / OCM 88) (Methanosarcina frisia): MM_0814 (Q8PYP6; by sequence model)
- Methanothermobacter marburgensis (strain ATCC BAA-927 / DSM 2133 / JCM 14651 / NBRC 100331 / OCM 82 / Marburg) (Methanobacterium thermoautotrophicum): MTBMA_c06100 (Q57109; by sequence model)
- Methanothermobacter thermautotrophicus (strain ATCC 29096 / DSM 1053 / JCM 10044 / NBRC 100330 / Delta H) (Methanobacterium thermoautotrophicum): MTH_159 (O26262; by sequence model)
- Mycobacterium bovis (strain ATCC BAA-935 / AF2122/97): tpx (P66953; by sequence model)
- Mycobacterium tuberculosis (strain CDC 1551 / Oshkosh): tpx (P9WG34; by sequence model); bcpB (P9WID8; by similarity); bcp (P9WIE0; by similarity)
- Myotis lucifugus (Little brown bat): PRDX1 (Q6B4U9; by similarity)
- Nanoarchaeum equitans (strain Kin4-M): NEQ191 (Q74NC6; by sequence model)
- Oceanobacillus iheyensis (strain DSM 14371 / CIP 107618 / JCM 11309 / KCTC 3954 / HTE831): tpx (Q8EPB7; by sequence model)
- Oncorhynchus mykiss (Rainbow trout) (Salmo gairdneri): (Q91191; by similarity)
- Oryza sativa subsp. indica (Rice): OsI_27030 (P0C5C8; by similarity); OsI_026085 (P0C5D0; by similarity); OsI_22010 (P0C5D4; by similarity)
- Oryza sativa subsp. japonica (Rice): Os07g0638300 (P0C5C9; by similarity); Os07g0638400 (P0C5D1; by similarity); Os06g0196300 (P0C5D5; by similarity); BAS1 (Q6ER94; by similarity)
- Papio hamadryas (Hamadryas baboon): PRDX5 (Q9GLW9; by similarity)
- Pasteurella multocida (strain Pm70): tpx (P57880; by sequence model)
- Penicillium citrinum: (Q9Y8B8; by similarity)
- Picrophilus torridus (strain ATCC 700027 / DSM 9790 / JCM 10055 / NBRC 100828 / KAW 2/3): PTO0727 (Q6L140; by sequence model); PTO0377 (Q6L240; by sequence model)
- Pinus strobus (Eastern white pine): (P84729; by similarity)
- Pongo abelii (Sumatran orangutan) (Pongo pygmaeus abelii): PRDX2 (Q5RC63; by similarity); PRDX3 (Q5REY3; by similarity)
- Populus jackii (Balm of Gilead) (Populus deltoides x Populus balsamifera): PRXQ (Q6QPJ6; by similarity)
- Porphyra purpurea (Red seaweed) (Ulva purpurea): ycf42 (P51272; by similarity)
- Pseudomonas aeruginosa (strain ATCC 15692 / DSM 22644 / CIP 104116 / JCM 14847 / LMG 12228 / 1C / PRS 101 / PAO1): tpx (P57668; by sequence model)
- Pyrococcus abyssi (strain GE5 / Orsay): PYRAB10420 (Q9UZV4; by sequence model)
- Pyrococcus furiosus (strain ATCC 43587 / DSM 3638 / JCM 8422 / Vc1): PF1033 (Q8U218; by sequence model)
- Pyropia yezoensis (Susabi-nori) (Porphyra yezoensis): ycf42 (Q1XDL4; by similarity)
- Ralstonia nicotianae (strain ATCC BAA-1114 / GMI1000) (Ralstonia solanacearum): tpx (Q8XVP0; by sequence model)
- Rattus norvegicus (Rat): Gpx5 (P30710; physiological direction left-to-right; by similarity); Prdx2 (P35704; by similarity); Prdx1 (Q63716; by similarity); Prdx5 (Q9R063; by similarity); Prdx4 (Q9Z0V5; by similarity); Prdx3 (Q9Z0V6; by similarity)
- Saccharolobus solfataricus (strain ATCC 35092 / DSM 1617 / JCM 11322 / P2) (Sulfolobus solfataricus): SSO2121 (P95895; by sequence model)
- Salmonella typhi: tpx (Q8Z7A8; by sequence model)
- Salmonella typhimurium (strain LT2 / SGSC1412 / ATCC 700720): tpx (Q8ZP65; by sequence model)
- Shigella dysenteriae: tpx (P0A866; by sequence model)
- Shigella flexneri: tpx (P0A865; by sequence model); bcp (P0AE55; by similarity)
- Spinacia oleracea (Spinach): BAS1 (O24364; by similarity)
- Staphylococcus aureus (strain COL): tpx (Q5HF61; by sequence model)
- Staphylococcus aureus (strain MRSA252): tpx (Q6GFZ4; by sequence model)
- Staphylococcus aureus (strain MSSA476): tpx (Q6G8L4; by sequence model)
- Staphylococcus aureus (strain MW2): tpx (Q8NW51; by sequence model)
- Staphylococcus aureus (strain Mu50 / ATCC 700699): tpx (P66954; by sequence model)
- Staphylococcus aureus (strain N315): tpx (P99146; by sequence model)
- Staphylococcus epidermidis (strain ATCC 12228 / FDA PCI 1200): tpx (Q8CS58; by sequence model)
- Staphylococcus epidermidis (strain ATCC 35984 / DSM 28319 / BCRC 17069 / CCUG 31568 / BM 3577 / RP62A): tpx (Q5HNJ2; by sequence model)
- Staphylococcus haemolyticus (strain JCSC1435): tpx (Q4L754; by sequence model)
- Staphylococcus saprophyticus subsp. saprophyticus (strain ATCC 15305 / DSM 20229 / NCIMB 8711 / NCTC 7292 / S-41): tpx (Q49YE4; by sequence model)
- Staphylothermus marinus (strain ATCC 43588 / DSM 3639 / JCM 9404 / F1): Smar_0058 (A3DKL1; by sequence model)
- Streptococcus agalactiae serotype III (strain NEM316): tpx (Q8E536; by sequence model)
- Streptococcus agalactiae serotype V (strain ATCC BAA-611 / 2603 V/R): tpx (Q8DZH0; by sequence model)
- Streptococcus gordonii: tpx (P42366; by sequence model)
- Streptococcus mutans serotype c (strain ATCC 700610 / UA159): tpx (Q8DUK3; by sequence model)
- Streptococcus parasanguinis: tpx (P31307; by sequence model)
- Streptococcus pneumoniae (strain ATCC BAA-255 / R6): tpx (P0A4M6; by sequence model)
- Streptococcus pneumoniae serotype 2 (strain D39 / NCTC 7466): tpx (Q04JB8; by sequence model)
- Streptococcus pneumoniae serotype 4 (strain ATCC BAA-334 / TIGR4): tpx (P0C2J8; by sequence model)
- Streptococcus sanguinis: tpx (P31308; by sequence model)
- Suaeda salsa (Narrow-saline seepweed) (Chenopodium salsum): PRXQ (Q6UBI3; by similarity)
- Sulfuracidifex metallicus (Sulfolobus metallicus): (O33665; by sequence model); (Q55060; by sequence model)
- Sulfurisphaera tokodaii (strain DSM 16993 / JCM 10545 / NBRC 100140 / 7) (Sulfolobus tokodaii): STK_24420 (Q96XS5; by sequence model); STK_05840 (Q974S8; by sequence model)
- Sus scrofa (Pig): GPX5 (O18994; physiological direction left-to-right; by similarity); PRDX2 (P52552; by similarity)
- Synechocystis sp. (strain ATCC 27184 / PCC 6803 / Kazusa): sll0755 (Q55624; by similarity)
- Syntrichia ruralis (Great hairy screw-moss) (Tortula ruralis): (P52574; by similarity)
- Thermochaetoides thermophila (strain DSM 1495 / CBS 144.50 / DAOM 24625 / IMI 039719) (Chaetomium thermophilum): AHP1 (G0S1P8; by similarity)
- Thermococcus kodakarensis (strain ATCC BAA-918 / JCM 12380 / KOD1) (Pyrococcus kodakaraensis (strain KOD1)): TK0537 (Q5JF30; by sequence model)
- Thermoplasma acidophilum (strain ATCC 25905 / DSM 1728 / JCM 9062 / NBRC 15155 / AMRC-C165): Ta0954 (Q9HJL3; by sequence model); Ta0473 (Q9HKX0; by sequence model)
- Thermoplasma volcanium (strain ATCC 51530 / DSM 4299 / JCM 9571 / NBRC 15438 / GSS1): TV1123 (Q979N7; by sequence model)
- Thermotoga maritima (strain ATCC 43589 / DSM 3109 / JCM 10099 / NBRC 100826 / MSB8): TM_0807 (Q9WZR4; by sequence model)
- Thermotoga petrophila (strain ATCC BAA-488 / DSM 13995 / JCM 10881 / RKU-1): Tpet_0121 (A5IIX7; by sequence model)
- Treponema denticola (strain ATCC 35405 / DSM 14222 / CIP 103919 / JCM 8153 / KCTC 15104): TDE_0011 (Q73RS4; by sequence model)
- Triticum aestivum (Wheat): TSA (P80602; by similarity); PRX1 (Q5S1S6; by similarity); PER1 (Q6W8Q2; by similarity)
- Trypanosoma brucei rhodesiense: (Q26695; by similarity)
- Vibrio cholerae serotype O1 (strain ATCC 39315 / El Tor Inaba N16961): tpx (P0C6P9; by sequence model)
- Vibrio cholerae serotype O1 (strain ATCC 39541 / Classical Ogawa 395 / O395): tpx (A5F3A2; by sequence model)
- Vulpes vulpes (Red fox): PRDX5 (P83200; by similarity)
- Yersinia pestis: tpx (Q8ZE42; by sequence model)
- Zea mays (Maize): PER1 (A2SZW8; by similarity)

Literature: PMID:9497357, PMID:10998352, PMID:10644761, PMID:19820102, PMID:12517450, PMID:12707274

Enzyme classification: EC 1.11.1.24, thioredoxin-dependent peroxiredoxin
Gene Ontology function: GO:0140824 thioredoxin-dependent peroxiredoxin activity
Cross-references: EcoCyc 1.11.1.15-RXN; MetaCyc 1.11.1.15-RXN
Rhea entry RHEA:62620.
